KIF18A: pathway-derived functional interactions
Reactome functional interaction network. Organism: Homo sapiens.

- KIF18A is acted on by [catalysis, same complex, shared input] PLK1.
- KIF18A is acted on by [catalysis] CCNB1, CCNB2, CDK1, ESPL1.
- KIF18A is functionally linked, without direction, to [same complex, same reaction, shared input] CDC42, DIAPH2.
- KIF18A is functionally linked, without direction, to [same complex, shared input] ACTR10, ACTR1A, AHCTF1, ARCN1, AURKB, B9D2, BIRC5, BUB1, BUB1B, BUB3, CAPZA1, CAPZA2, CAPZA3, CAPZB, CDC20, CDCA5, CDCA8, CENPA, CENPC, CENPE, CENPF, CENPH, CENPI, CENPK, CENPL, CENPM, CENPN, CENPO, CENPP, CENPQ, CENPS, CENPT, CENPU, CKAP5, CLASP1, CLASP2, CLIP1, COPA, COPB1, COPB2, COPE, COPG1, COPG2, COPZ1, COPZ2, DCTN1, DCTN2, DCTN3, DCTN4, DCTN5, DCTN6, DSN1, DYNC1H1, DYNC1I1, DYNC1I2, DYNC1LI1, DYNC1LI2, DYNLL1, DYNLL2, EML4, ERCC6L, INCENP, ITGB3BP, KDELR1, KDELR2, KDELR3, KIF2A, KIF2B, KIF2C, KNL1, KNTC1, MAD1L1, MAD2L1, MAPRE1, MIS12, NDC80, NDE1, NDEL1, NSL1, NUDC, NUF2, NUP107, NUP133, NUP160, NUP37, NUP43, NUP85, NUP98, PAFAH1B1, PDS5A, PDS5B, PMF1, PPP1CC, RAB1B, RAD21, RANBP2, RANGAP1, RCC2, RPS27, SEC13, SEC22B, SEH1L, SGO1, SGO2, SKA1, SKA2, SMC1A, SMC3, SPC24, SPC25, SPDL1, STAG1, STAG2, SURF4, TAOK1, TMED10, TMED2, TMED3, TMED7, TMED9, WAPL, XPO1, ZW10, ZWILCH, ZWINT.
- KIF18A is functionally linked, without direction, to [shared input] ACTR1B, BNIP1, HLA-DPA1, HLA-DPB1, HLA-DQA1, HLA-DQA2, HLA-DQB1, HLA-DQB2, HLA-DRA, HLA-DRB1, HLA-DRB3, HLA-DRB4, HLA-DRB5, NBAS, OSBPL1A, RAB7A, RILP, RINT1, SPTBN2, STX18, USE1.